# yybP-ykoY regulon

Organism: Geobacillus kaustophilus HTA426
Source: RegPrecise 3
Regulator type: RNA regulatory element
Size: 2 genes in 1 operons
Method: comparative genomics reconstruction; positions are relative to the first gene's start codon

Regulated operons:
- COG3339-ykoY. Element: CTTTTGTTAAAGGGG... at -247 (score 69.7). Genes: COG3339 (GK0609): Hypothetical protein, COG3339; ykoY (GK0610): Membrane protein TerC, possibly involved in tellurium resistance.

Regulator family: RF00080
Regulog: yybP-ykoY - Bacillales
